Type: protein
Organism: Homo sapiens

Curated causal relations that act on it:
ABL1 (Tyrosine-protein kinase ABL1) up-regulates the activity of [this protein] by phosphorylation at Tyr28 (AVHSLSRiGDELYLE).
  Evidence (PMID 11971963; Homo sapiens): The SH3 domain of c-Abl interacts directly with the C-terminal region of Rad9. c-Abl phosphorylates the Rad9 Bcl-2 homology 3 domain (Tyr-28) in vitro and in cells exposed to DNA-damaging agents.   c-Abl-mediated phosphorylation of Rad9 induces binding of Rad9 to Bcl-xL  these findings indicate that Rad9 is regulated by a c-Abl-dependent mechanism in the apoptotic response to genotoxic stress.

ABL1 (Tyrosine-protein kinase ABL1) up-regulates [this protein] by phosphorylation at Tyr28 (SRIGDELyLEPLEDG).
  Evidence (PMID 11971963; Homo sapiens): C-abl phosphorylates the rad9 bcl-2 homology 3 domain (tyr-28) in vitro and in cells exposed to dna-damaging agents. The results also demonstrate that c-abl-mediated phosphorylation of rad9 induces binding of rad9 to the antiapototic bcl-x(l) protein

ATM (Serine-protein kinase ATM) up-regulates the activity of [this protein] by phosphorylation at Ser272 (LSDTDSHsQDLGSPE).
  Evidence (PMID 11278446; Homo sapiens, lung): Hyperphosphorylation of hrad9 induced by ir is dependent on atm. Ser(272) of hrad9 is phosphorylated directly by atm in vitro. / our results suggest that the atm-mediated phosphorylation of hrad9 is required for ir-induced checkpoint activation.

CDK1 (Cyclin-dependent kinase 1) up-regulates the activity of [this protein] by phosphorylation at Ser277 (SHSQDLGsPERHQPV), Thr292 (PQLQAHStPHPDDFA), Thr355 (EPSTVPGtPPPKKFR), Ser336 (PGPQPPKsPGPHSEE), Ser328 (VLPSISLsPGPQPPK).
  Evidence (PMID 12734188; Homo sapiens, HeLa cell): Here we present evidence that thr292 of hrad9 is subject to cdc2-dependent phosphorylation in mitosis. Furthermore, our data are also consistent with four other hrad9 phosphorylation sites (ser277, ser328, ser336, and thr355) being regulated in part by cdc2. We also identify ser387 as a novel site of hrad9 constitutive phosphorylation and show that phosphorylation at ser387 is a prerequisite for one form of dna damage-induced hyperphosphorylation of hrad9.

CHEK1 (Serine/threonine-protein kinase Chk1) up-regulates the activity of [this protein] by phosphorylation.
  Evidence (PMID 26658951; Homo sapiens): Chk1 inhibition with small interfering RNA (siRNA) reduces [this protein] stabilization and accumulation. In the case of DNA damage, an activated Chk1 phosphorylates [this protein] or other proteins (TLK1) as a feedback mechanism to prevent [this protein] (poly) ubiquitination and degradation.

TLK1 (Serine/threonine-protein kinase tousled-like 1) up-regulates [this protein] by phosphorylation at Ser328 (VLPSISLsPGPQPPK).
  Evidence (PMID 18940270; Homo sapiens): Tlk1b phosphorylates hrad9 at s328 after the induction of dsb, occupancy of rad9 adjacent to the break increased during repair while that of asf1 decreased, and the effect was more pronounced in tlk1b-overexpressing cells. We propose that following genotoxic stress, tlk1/1b is first recruited to the dsb in a complex with rad9. It then exchanges with asf1 to promote nucleosomes eviction at the dsb and access of the repair machinery to unencumbered dna.

CDK2 (Cyclin-dependent kinase 2) acts, with unknown effect, on [this protein] by phosphorylation at Ser328 (VLPSISLsPGPQPPK); acting in CyclinA2/CDK2.
  Evidence (PMID 23028682; Homo sapiens): The forced activation of cyclin a-cdk2 in these cells by the overexpression of cyclin a,triggered rad9 phosphorylation at serine 328 and thereby promoted the interaction of rad9 with bcl-xl and the subsequent initiation of the apoptotic program.

CyclinA2/CDK2 (complex: CCNA2, CDK2) acts, with unknown effect, on [this protein] by phosphorylation at Ser328 (VLPSISLsPGPQPPK).
  Evidence (PMID 23028682; Homo sapiens): The forced activation of cyclin a-cdk2 in these cells by the overexpression of cyclin a,triggered rad9 phosphorylation at serine 328 and thereby promoted the interaction of rad9 with bcl-xl and the subsequent initiation of the apoptotic program.

TLK1 (Serine/threonine-protein kinase tousled-like 1) acts, with unknown effect, on [this protein] by phosphorylation at Ser328 (VLPSISLsPGPQPPK), Thr355 (EPSTVPGtPPPKKFR).
  Evidence (PMID 24376897; Homo sapiens; The effect has been demonstrated using Q9UKI8-2): Here we show that rad9 is phosphorylated in a tlk-dependent manner in vitro and in vivo, and that t355 within the c-terminal tail is the primary targeted residue.

Regulated entity: RAD9A
Identifier: Q99638
Protein name: Cell cycle checkpoint control protein RAD9A